Reaction: Mannobiose (beta-1,4) (MNXM147141) [side 1] = Mannobiose (beta-1,4) (MNXM147141) [side 2]
Mass and charge balanced. Transport between compartments.
Compounds:
- Mannobiose (beta-1,4) (MNXM147141; biggM:manb)

The same reaction in each source database:
- BiGG: Mannobiose (beta-1,4) [model boundary] = Mannobiose (beta-1,4) [extracellular]

Names: Mannobiose (beta-1,4) exchange

Source identifiers: BiGG EX_manb_e
MetaNetX MNXR143026
